A drug

Properties
Type: Gene therapy product

Efficacy
Spinal muscular atrophy treatment

Diseases
Spinal muscular atrophy (bi-allelic SMN1 mutations)

Targets
SMN1

The drug described above: Onasemnogene abeparvovec (USAN/INN)
KEGG drug D11559
Also called: Onasemnogene abeparvovec-xioi; Onasemnogene abeparvovec-brve; Zolgensma (TN); Itvisma (TN)

Classification
Anatomical Therapeutic Chemical (ATC) classification > M MUSCULO-SKELETAL SYSTEM > M09 OTHER DRUGS FOR DISORDERS OF THE MUSCULO-SKELETAL SYSTEM > M09A OTHER DRUGS FOR DISORDERS OF THE MUSCULO-SKELETAL SYSTEM > M09AX Other drugs for disorders of the musculo-skeletal system > M09AX09 Onasemnogene abeparvovec
USP drug classification > Genetic, Enzyme, or Protein Disorder: Replacement, Modifiers, Treatment > Onasemnogene abeparvovec
Therapeutic category of drugs in Japan > 4  Agents affecting cellular function > 49  Other agents affecting cellular function > 490  Other agents affecting cellular function > 4900  Other agents affecting cellular function
Target-based classification of drugs > Not elsewhere classified > Genetic information processing > Spliceosome > SMN1
New drug approvals in the USA [br08319.html] > Cellular and gene therapy products
New drug approvals in Europe [br08329.html] > European public assessment reports (EPAR) authorised medicine
New drug approvals in Japan [br08318.html] > Cellular and gene therapy products
New drug approvals in the USA, Europe and Japan [br08328.html] > Approval dates by FDA, EMA and PMDA
Pharmacogenomic biomarkers [br08341.html] > Germline mutations in genetic disorder treatments

Comment
Recombinant AAV9-based gene therapy designed to deliver a copy of the gene encoding the human SMN protein
Therapeutic category: 4900
ATC code: M09AX09
Product: D11559<US>

Cross-references
CAS: 1922968-73-7
PubChem: 384585535
